Mug1: innate immunity interactions
Curated in InnateDB. Organism: Mus musculus.

- Complex of 291 interactors (physical association; G3bp1 rna, Mug1 rna, Sepsecs rna, Kif24 rna, Rtn3 rna, Tmem210 rna, Bpifb5 rna, Bcas1 rna, Mamld1 rna, 4933411K16Rik rna, Mfge8 rna, Tead3 rna, Cope rna, P4htm rna, Dnttip1 rna, Rab11fip2 rna, Dnajc10 rna, Src rna, Fbxo28 rna, Fstl4 rna, Mrpl15 rna, Zc3h10 rna, Mob3b rna, Mt4 rna, Bdkrb1 rna, Hmox1 rna, 6030452D12Rik rna, Ubr3 rna, Ikbke rna, Ctnna1 rna, Dcaf7 rna, Kndc1 rna, Camk1g rna, Dcaf5 rna, Hira rna, Ranbp2 rna, Kpnb1 rna, Mink1 rna, BC025446 rna, 1700019G17Rik rna, Ddx17 rna, Taar9 rna, Pgf rna, Mapk8ip2 rna, Rps2 rna, Slc25a4 rna, Chid1 rna, Slc25a1 rna, Pycrl rna, Tmprss3 rna, Gm6460 rna, Draxin rna, Tnxb rna, Fus rna, Rangap1 rna, Stk17b rna, Gtpbp6 rna, Fgfr4 rna, Miox rna, 2310061C15Rik rna, Tnrc6c rna, Nlrc5 rna, Epn1 rna, Dlst rna, Neu1 rna, Asb13 rna, Rere rna, Luc7l2 rna, Srsf1 rna, Ccnc rna, Ebf4 rna, Chd4 rna, Mknk2 rna, Hadh rna, Scarf2 rna, 2310036O22Rik rna, Acsf2 rna, Cxcr4 rna, Ddi2 rna, Mtch2 rna, Zfp692 rna, Ifngr2 rna, March6 rna, Rundc3a rna, Snhg3 rna, Kpna2 rna, Sox15 rna, BC005537 rna, Hdac10 rna, Pcsk7 rna, Npm3 rna, Pfkl rna, Gabarap rna, Serpina10 rna, Ddx51 rna, Sdk2 rna, Csnk1g2 rna, Pi4ka rna, Rnf115 rna, Sumo3 rna, Gnpat rna, Masp2 rna, Tbrg4 rna, Vamp2 rna, Sdf2l1 rna, Alg9 rna, Cth rna, Parvg rna, Tssk5 rna, Sh3rf1 rna, Zranb2 rna, Sec24c rna, Recql5 rna, Psmd6 rna, Parl rna, Rsl24d1 rna, Rnf5 rna, Mdn1 rna, Rab4b rna, Rexo1 rna, Thumpd3 rna, Atp13a2 rna, Pou2af1 rna, Timm23 rna, Chd3 rna, Tmbim6 rna, Ifrd2 rna, Srsf5 rna, Gnas rna, Smg5 rna, Hnrnpab rna, Mal rna, Pex19 rna, Srpr rna, Rnf4 rna, Olfr1163 rna, Traf2 rna, Bap1 rna, Aspa rna, Shisa5 rna, Acaca rna, Ddx50 rna, Olfr684 rna, Rbx1 rna, Coq6 rna, Dtnb rna, Eif4g1 rna, Morc2a rna, Opn5 rna, Anapc2 rna, Lrrc33 rna, Rabggtb rna, Pdia6 rna, Tcf3 rna, Glt8d1 rna, Wdr61 rna, Inhbb rna, Adnp2 rna, Ilf3 rna, Ubp1 rna, Ranbp3 rna, R3hdm1 rna, Mcm7 rna, Xrn2 rna, Hiat1 rna, Mcm4 rna, Pa2g4 rna, P2rx4 rna, Dand5 rna, Slc29a1 rna, Elovl1 rna, Ccna2 rna, Rbm38 rna, Dtymk rna, Appbp2 rna, ORF61 rna, Mef2d rna, Mkrn1 rna, Tkt rna, Ddx49 rna, Dgkz rna, Amy1 rna, Nat10 rna, Ankzf1 rna, Cabin1 rna, Ptp4a2 rna, Lactb2 rna, Pml rna, Imp3 rna, Polr2d rna, Bst2 rna, Emd rna, 2010204K13Rik rna, D4Wsu53e rna, Lrrc71 rna, Rcl1 rna, Arhgap23 rna, Ahcy rna, Bhlhe40 rna, Cyb5r1 rna, Bag3 rna, Ivns1abp rna, Lphn1 rna, Ak2 rna, Spcs3 rna, Tug1 rna, Nedd8 rna, B4galt1 rna, Pitpnm2 rna, 2410001C21Rik rna, Actc1 rna, Rasal1 rna, Rnf123 rna, TDPOZ1 rna, 1300001I01Rik rna, Xrcc6bp1 rna, Rer1 rna, Cyb5b rna, Pcnp rna, Stmn1 rna, Nup62 rna, Gna11 rna, Ncapd2 rna, Dpp7 rna, Vipas39 rna, Arfgap1 rna, Cd72 rna, Mll2 rna, Klhdc2 rna, Mll3 rna, Rmnd1 rna, 2810008D09Rik rna, Wdr77 rna, Slc35c2 rna, Tlk2 rna, Pdcd6 rna, Irf3 rna, Rgl2 rna, Rrnad1 rna, Clk1 rna, BC005624 rna, Zcchc17 rna, Fermt3 rna, Dync1li1 rna, Ing4 rna, Ace rna, Mettl22 rna, Tef rna, Dnaja3 rna, Pafah1b3 rna, Pdcd11 rna, Atp2a1 rna, Sall1 rna, Ctsa rna, Atg4d rna, Rbm6 rna, Slc25a12 rna, Psmb7 rna, Dctn2 rna, Ino80 rna, Chtop rna, Fbxl3 rna, Bmi1 rna, Csnk1d rna, Arl1 rna, Clcn4-2 rna, Tuba3a rna, Oxct1 rna, Trim25 rna, Tbc1d23 rna, Pnp rna, Mbtd1 rna, Trim11 rna, Akt3 rna, Kif1c rna, Prpsap1 rna, Smap2 rna, Larp1 rna, Olfr456 rna, Supt4h1 rna, Spata2 rna, Uhrf1bp1l rna, Sae1 rna). rna immunoprecipitation, B cell, spleen, PMID 23553835